Npr2 (MGI:MGI:97372)
Organism: Mus musculus
Type: Gene Ontology causal activity model

Annotated activities:
- Npr2 has guanylate cyclase activity [PMID 14514678]
- Npr2 has identical protein binding; input Npr2 [PMID 14514678]
- Npr2 acts causally upstream of or within negative regulation of oocyte maturation [PMID 20947764]
- Npr2 acts causally upstream of or within reproductive process [PMID 20947764]
- Npr2 acts causally upstream of or within bone development [PMID 624676]
- Npr2 acts causally upstream of or within negative regulation of meiotic cell cycle [PMID 20947764]
- Npr2 has natriuretic peptide receptor activity [PMID 14514678]
Other statements:
- Npr2 (located in plasma membrane) [PMID 14514678]